Reaction: Diacylglycerol(plasmodium,C20:4,C18:0) (MNXM1092784) [side 1] = Diacylglycerol(plasmodium,C20:4,C18:0) (MNXM1092784) [side 2]
Mass and charge balanced. Transport between compartments.
Compounds:
- Diacylglycerol(plasmodium,C20:4,C18:0) (MNXM1092784; biggM:dag_pf_20_4_18_0)

The same reaction in each source database:
- BiGG: Diacylglycerol(plasmodium,C20:4,C18:0) [Golgi] = Diacylglycerol(plasmodium,C20:4,C18:0) [cytosol]

Names: Dagpf204180tg

Source identifiers: BiGG dag_pf_20_4_18_0tg
MetaNetX MNXR163322
